Complex: NineTeen Core complex
Organism: Homo sapiens
Complex Portal accession: CPX-5824
Also called: PRP19/CDC5L complex; NTC complex; PRP19-CDC5L spliceosomal complex; Spliceosome-activating complex

Required for catalytic activation of the spliceosome and is an integral component of active spliceosomes. During or after U4 small nuclear RNP (snRNP) release, the NineTeen (NTC) complex is recruited into the spliceosome as it transitions from the B complex (CPX-26435) to the B-act (CPX-26441) formation stage where it stabilizes the U5/U6 snRNP in the B-act and remains associated with the spliceosome during the second step of splicing. The NTC is highly conserved and it is likely that it performs the same functions across all species. Also plays a central role in regulating DNA damage response (DDR) and maintaining cellular homeostasis.

Properties: Elongated, asymmetric shaped complex with a PRPF19 tetramer which acts as a scaffold for NTC organisation and binding to CDC5L. CDC5L binds to CTNNBL1 though its N-terminal and PRPF19 through its C-terminal.

Gene Ontology: pre-mRNA binding (GO:0036002); Prp19 complex (GO:0000974); mRNA splicing, via spliceosome (GO:0000398)

Components:
1. PLRG1 (Pleiotropic regulator 1, UniProt O43660)
2. BCAS2 (Pre-mRNA-splicing factor SPF27, UniProt O75934)
3. HSPA8 (Heat shock cognate 71 kDa protein, UniProt P11142)
4. CTNNBL1 (Beta-catenin-like protein 1, UniProt Q8WYA6)
5. CDC5L (Cell division cycle 5-like protein, UniProt Q99459)
6. CWC15 (Spliceosome-associated protein CWC15 homolog, UniProt Q9P013)
7. PRPF19 (Pre-mRNA-processing factor 19, UniProt Q9UMS4), 4 copies

EC: 3.6.4.10, 2.3.2.27
Rhea reactions: RHEA:13065
Evidence: physical interaction evidence used in manual assertion (ECO:0000353); intact:EBI-26977246
References: PMID 20176811, PMID 23742842, PMID 26381213, PMID 29361316, PMID 26130721, PMID 22639636, PMID 20659013, PMID 19941820